Atg9 membranes (Atg9 membrane structures)
Signalling relations curated in SPIKE. Organism: Homo sapiens.
vesicles and tubules containing Atg9 that are derived from fission from the TGN

- Upstream: myosin II activates (+) the regulation of Autophagosome by Atg9 membranes, acting on Atg9 membranes. trafficking [Tang 2011, PMID 21169990]
- Upstream: TGN activates (+) Atg9 membranes. fission from TGN [Takahashi 2011, PMID 21068542]
- Downstream: Atg9 membranes activates (+) Autophagosome. Atg9 vesicles redistribute to LC3, Atg16 and Rab5 + autophagosomes [Takahashi 2011, PMID 21068542]
- Interacts with: ATG9A [PMID 21068542]